TAF7L (Homo sapiens): relations recorded in Comparative Toxicogenomics Database
This database curates links between chemicals and genes. Its gene-to-gene pairs are inferred by rule, often only because both genes are linked to the same chemical, so the cited papers may not show a direct effect.

TAF7L is affected by 5-aza-2'-deoxycytidine [PMID 21095227]; CGP 52608 [PMID 28238834]; arsenite(3-) [PMID 23974009]; benzo[a]pyrene [PMID 27901495]; copper(II) chloride [PMID 17211630].
TAF7L is in a complex with RORA.